MAPRE1: pathway-derived functional interactions
Reactome functional interaction network. Organism: Homo sapiens.

- MAPRE1 acts on [activation] GJA1.
- MAPRE1 acts on [catalysis] RAB8A.
- MAPRE1 is acted on by [activation] SEPTIN2.
- MAPRE1 is acted on by [catalysis, same complex, shared input] PLK1.
- MAPRE1 is acted on by [catalysis, same complex] CDK1.
- MAPRE1 is acted on by [catalysis] CCNB1, CCNB2, ESPL1.
- MAPRE1 is functionally linked, without direction, to [same complex, same reaction, shared input] CDC42, DIAPH2.
- MAPRE1 is functionally linked, without direction, to [same complex, same reaction] DCTN1.
- MAPRE1 is functionally linked, without direction, to [same complex, shared input] AHCTF1, AHI1, AJUBA, AURKB, B9D1, B9D2, BIRC5, BORA, BUB1, BUB1B, BUB3, C2CD3, CC2D2A, CDC20, CDCA5, CDCA8, CENPA, CENPC, CENPE, CENPF, CENPH, CENPI, CENPK, CENPL, CENPM, CENPN, CENPO, CENPP, CENPQ, CENPS, CENPT, CENPU, CEP164, CEP83, CEP89, CKAP5, CLASP1, CLASP2, CLIP1, DSN1, DYNC1H1, DYNC1I1, DYNC1I2, DYNC1LI1, DYNC1LI2, DYNLL1, DYNLL2, EML4, ERCC6L, FBF1, GTSE1, HMMR, INCENP, ITGB3BP, KIF18A, KIF2A, KIF2B, KIF2C, KNL1, KNTC1, MAD1L1, MAD2L1, MARK4, MIS12, MKS1, MZT1, MZT2A, MZT2B, NDC80, NDE1, NDEL1, NEDD1, NME7, NPHP1, NPHP4, NSL1, NUDC, NUF2, NUMA1, NUP107, NUP133, NUP160, NUP37, NUP43, NUP85, NUP98, PAFAH1B1, PDS5A, PDS5B, PMF1, PPP1CC, RAB11A, RAB3IP, RAD21, RANBP2, RANGAP1, RCC2, RPGRIP1L, RPS27, SCLT1, SEC13, SEH1L, SGO1, SGO2, SKA1, SKA2, SMC1A, SMC3, SPC24, SPC25, SPDL1, STAG1, STAG2, TAOK1, TCTN1, TCTN2, TCTN3, TMEM216, TMEM67, TPX2, TTBK2, TUBG1, TUBG2, TUBGCP2, TUBGCP3, TUBGCP4, TUBGCP5, TUBGCP6, WAPL, XPO1, ZW10, ZWILCH, ZWINT.
- MAPRE1 is functionally linked, without direction, to [same complex] ACTR1A, AKAP9, ALMS1, AURKA, CCP110, CDK5RAP2, CEP131, CEP135, CEP152, CEP162, CEP192, CEP250, CEP290, CEP41, CEP43, CEP57, CEP63, CEP70, CEP72, CEP76, CEP78, CEP97, CETN2, CNTRL, CPAP, CSNK1D, CSNK1E, DCTN2, DCTN3, HAUS1, HAUS2, HAUS3, HAUS4, HAUS5, HAUS6, HAUS7, HAUS8, HSP90AA1, IQCB1, KIF24, NEK2, NINL, ODF2, OFD1, PCM1, PCNT, PLK4, PPP2R1A, PRKACA, PRKAR2B, SDCCAG8, SFI1, SSNA1, TUBA1A, TUBA4A, TUBB, TUBB4A, TUBB4B, YWHAE, YWHAG.
- MAPRE1 is functionally linked, without direction, to [same reaction] CDH2, CTNNA1, CTNNB1, CTNND1, JUP.